Curated chemical-gene interactions, Comparative Toxicogenomics Database
Organism: organism not stated

The compound results in increased activity of protein:
- PPARA, PPARG (PMID 19682441)

Compound: osthol (MeSH C046627)
